Pathway figure: TLR signaling controls transcription and mRNA half-life
Paper: Cell type- and stimulus-specific mechanisms for post-transcriptional control of neutrophil chemokine gene expression. Thomas Hamilton, et al. J Leukoc Biol. 2012 Mar;91(3):377-383. PMC3409633, F1
Text mining of the figure suggests these Homo sapiens genes: TLR4, IRAK4, IRAK1

Caption: TLR–ligand interaction intiates signaling by recruiting the TLR adaptor Myd88, leading to the assembly of a complex containing, additionally, IRAK1, IRAK4, TRAF6, and TGF-β-activated kinase 1 (TAK1). The signal bifurcates to activation of NF-κB through the IKK complex or to mRNA stabilization via the p38 MAPK pathway. MAPKAP2 phosphorylates TTP and inactivates its mRNA decay function.
